2-acyl-4-prenylphloroglucinol 6-prenyltransferase
Rhea reaction RHEA:51796

Enzyme classification: EC 2.5.1.137, 2-acyl-4-prenylphloroglucinol 6-prenyltransferase
Equation: deoxycohumulone + dimethylallyl diphosphate = colupulone + diphosphate + H(+)
Participants:
- deoxycohumulone: CHEBI:134353; formula C20H28O4, charge 0; SMILES CC(C)=CCc1c(O)c(CC=C(C)C)c(O)c(C(=O)C(C)C)c1O
- dimethylallyl diphosphate [prenyl diphosphate(3−)]: CHEBI:57623; formula C5H9O7P2, charge -3; SMILES CC(C)=CCOP(=O)([O-])OP(=O)([O-])[O-]
- colupulone [colupulone(1−)]: CHEBI:134349; formula C25H35O4, charge -1; SMILES CC(C)=CCC1=C(O)C(CC=C(C)C)(CC=C(C)C)C(=O)C(C(=O)C(C)C)=C1[O-]
- diphosphate [diphosphate(3−)]: CHEBI:33019; formula HO7P2, charge -3; SMILES O=P([O-])([O-])OP(=O)([O-])O
- H(+) [hydron]: CHEBI:15378; formula H, charge 1; SMILES [H+]
Reaction SMILES (left to right): CC(C)=CCC1=C(O)C(CC=C(C)C)=C(O)C(C(=O)C(C)C)=C1O.CC(C)=CCOP(=O)([O-])OP(=O)([O-])[O-]>>CC(C)=CCC1=C(O)C(CC=C(C)C)(CC=C(C)C)C(=O)C(C(=O)C(C)C)=C1[O-].O=P([O-])([O-])OP(=O)([O-])O.[H+]
Status: approved, chemically balanced.
Cross-references: MetaCyc RXN-18449
Specific form of: a 2-acyl-4,6-diprenylphloroglucinol + dimethylallyl diphosphate = a 2-acyl-4,6,6-triprenylphloroglucinol + diphosphate (RHEA:51760)

Literature: PMID:25564559
